Phenylalanine, tyrosine and tryptophan biosynthesis in Rothia mucilaginosa ATCC 25296
Subsystem of iRM23NL: Genome-scale metabolic model of Rothia mucilaginosa DSM20746 (BioModels MODEL2310240001), a genome-scale metabolic model of Rothia mucilaginosa ATCC 25296. It holds 18 reactions and 15 genes.

- D-Erythrose 4-phosphate + H2O + Phosphoenolpyruvate → 2-Dehydro-3-deoxy-D-arabino-heptonate 7-phosphate + Phosphate in the cytosol. 3-deoxy-D-arabino-heptulosonate 7-phosphate synthetase (EC 2.5.1.54), encoded by ROTMU0001_RS01430.
- 2-Dehydro-3-deoxy-D-arabino-heptonate 7-phosphate → 3-Dehydroquinate + Phosphate in the cytosol. 3-dehydroquinate synthase (EC 4.2.3.4), encoded by aroB.
- 3-Dehydroquinate → 3-Dehydroshikimate + H2O in the cytosol. 3-dehydroquinate dehydratase, irreversible (EC 4.2.1.10), encoded by aroQ.
- 3-Dehydroshikimate + H+ + NADPH → NADP+ + Shikimate in the cytosol. Shikimate dehydrogenase (EC 1.1.1.25, 1.1.1.282), encoded by ROTMU0001_RS02695 or ROTMU0001_RS02510 or ROTMU0001_RS06195.
- ATP + Shikimate → ADP + H+ + Shikimate 5-phosphate in the cytosol. Shikimate kinase (EC 2.7.1.71), encoded by ROTMU0001_RS06185.
- Phosphoenolpyruvate + Shikimate 5-phosphate → 5-O-(1-Carboxyvinyl)-3-phosphoshikimate + Phosphate in the cytosol. 3-phosphoshikimate 1-carboxyvinyltransferase (EC 2.5.1.19), encoded by aroA.
- 5-O-(1-Carboxyvinyl)-3-phosphoshikimate → Chorismate + Phosphate in the cytosol. Chorismate synthase (EC 4.2.3.5), no gene assigned.
- Chorismate → Prephenate in the cytosol. Chorismate mutase (EC 5.4.99.5), encoded by ROTMU0001_RS05460.
- NADP+ + Prephenate → 3-(4-Hydroxyphenyl)pyruvate + CO2 + NADPH in the cytosol. Prephenate dehydrogenase  NADP (EC 1.3.1.13), no gene assigned.
- 2-Oxoglutarate + L-Tyrosine ⇌ 3-(4-Hydroxyphenyl)pyruvate + L-Glutamate in the cytosol. Tyrosine transaminase (EC 2.6.1.1, 2.6.1.5, 2.6.1.57, 2.6.1.9), encoded by ROTMU0001_RS04385.
- 2-Oxoglutarate + L-Phenylalanine ⇌ L-Glutamate + Phenylpyruvate in the cytosol. Phenylalanine transaminase (EC 2.6.1.1, 2.6.1.5, 2.6.1.57, 2.6.1.9), encoded by ROTMU0001_RS04385.
- H+ + Prephenate → CO2 + H2O + Phenylpyruvate in the cytosol. Prephenate dehydratase (EC 4.2.1.51, 4.2.1.91), encoded by pheA.
- Chorismate + Ammonium → Anthranilate + H+ + H2O + Pyruvate in the cytosol. Anthranilate synthase 2 (EC 4.1.3.27), encoded by ROTMU0001_RS00300.
- Anthranilate + 5-Phospho-alpha-D-ribose 1-diphosphate → Diphosphate + N-(5-Phospho-D-ribosyl)anthranilate in the cytosol. Anthranilate phosphoribosyltransferase (EC 2.4.2.18), encoded by trpD.
- N-(5-Phospho-D-ribosyl)anthranilate → 1-(2-Carboxyphenylamino)-1-deoxy-D-ribulose 5-phosphate in the cytosol. Phosphoribosylanthranilate isomerase (irreversible) (EC 5.3.1.24), no gene assigned.
- 1-(2-Carboxyphenylamino)-1-deoxy-D-ribulose 5-phosphate + H+ → C'-(3-Indolyl)-glycerol 3-phosphate + CO2 + H2O in the cytosol. Indole-3-glycerol-phosphate synthase (EC 4.1.1.48), no gene assigned.
- C'-(3-Indolyl)-glycerol 3-phosphate + L-Serine → Glyceraldehyde 3-phosphate + H2O + L-Tryptophan in the cytosol. Tryptophan synthase (indoleglycerol phosphate) (EC 4.2.1.20), encoded by trpB and trpA.
- NAD+ + Quinate → 3-Dehydroquinate + H+ + NADH in the cytosol. Quinate dehydrogenase (EC 1.1.1.24, 1.1.1.282), encoded by ROTMU0001_RS02510.

Genes: ROTMU0001_RS01430, aroB, aroQ, ROTMU0001_RS04385, aroA, ROTMU0001_RS02510, ROTMU0001_RS02695, ROTMU0001_RS06195, ROTMU0001_RS06185, trpD, ROTMU0001_RS05460, pheA, trpB, trpA, ROTMU0001_RS00300